Ctns (MGI:MGI:1932872)
Organism: Mus musculus
Type: Gene Ontology causal activity model

Annotated activities:
- Ctns has L-cystine transmembrane transporter activity; occurs in hippocampus [PMID 17977621]
- Ctns has L-cystine transmembrane transporter activity [PMID 12370309]
- Ctns has L-cystine transmembrane transporter activity; occurs in brainstem [PMID 17977621]
- Ctns has L-cystine transmembrane transporter activity; occurs in forebrain [PMID 17977621]
- Ctns has L-cystine transmembrane transporter activity; occurs in cerebellum [PMID 17977621]
- Ctns acts causally upstream of or within L-cystine transport (occurs in cerebellum) [PMID 17977621]
- Ctns acts causally upstream of or within L-cystine transport (occurs in forebrain) [PMID 17977621]
- Ctns acts causally upstream of or within lens development in camera-type eye (results in development of cornea) [PMID 21897743]
- Ctns acts causally upstream of or within grooming behavior [PMID 17977621]
- Ctns acts causally upstream of or within L-cystine transport [PMID 18337546]
- Ctns acts causally upstream of or within long-term memory [PMID 17977621]
- Ctns acts causally upstream of or within adult walking behavior [PMID 17977621]
- Ctns acts causally upstream of or within L-cystine transport (occurs in hippocampus) [PMID 17977621]
- Ctns acts causally upstream of or within L-cystine transport (occurs in brainstem) [PMID 17977621]
- Ctns acts causally upstream of or within L-cystine transport (occurs in cornea) [PMID 21897743]
- Ctns acts causally upstream of or within visual learning [PMID 17977621]
Other statements:
- Ctns (located in lysosome) [PMID 12370309]
- Ctns (located in plasma membrane) [PMID 18337546]